Organism: Chelativorans sp. (strain BNC1)

Sub-pathway: nicotinate D-ribonucleotide from nicotinate
Step 1 of 1: Nicotinate phosphoribosyltransferase, gene pncB (Meso_1739), UniProt Q11HJ2, EC 6.3.4.21
  5-phospho-alpha-D-ribose 1-diphosphate + nicotinate + ATP + H2O = nicotinate beta-D-ribonucleotide + ADP + phosphate + diphosphate [RHEA:36163]
  Function: Catalyzes the synthesis of beta-nicotinate D-ribonucleotide from nicotinate and 5-phospho-D-ribose 1-phosphate at the expense of ATP.
  Evidence for the pathway: by sequence model

Pathway: NAD(+) biosynthesis (cofactor biosynthesis) in Chelativorans sp. (strain BNC1).
